LGALS14
Organism: Homo sapiens
Identifier: Q8TCE9
Protein name: Placental protein 13-like

Regulation collected from pathway and interaction resources:
1. E2F4 (Transcription factor E2F4) regulates transcription of LGALS14 [HTRIdb; PMID 17531812]
2. Binding partners, no direction known: CRLF3 [HuRI, IntAct; PMID 25416956, 32296183]; GFAP [HuRI, IntAct; PMID 25416956, 31515488, 32296183]; IKZF3 [HuRI, IntAct; PMID 25416956, 31515488, 32296183]; MID2 [HuRI, IntAct; PMID 25416956, 32296183]; SPAG5 [HuRI, IntAct; PMID 25416956, 32296183]; TRIM27 [HuRI, IntAct; PMID 25416956, 32296183]

Intercellular roles and location: intracellular, secreted receptor, transmembrane